iJO1366: genome-scale metabolic model of Escherichia coli str. K-12 substr. MG1655
A model in the BiGG Models knowledgebase.

The model has 2583 reactions, 1805 metabolites and 1366 genes. Metabolites by compartment: cytosol 1039, periplasm 442, extracellular space 324.

Subsystems (reactions, genes):
- Transport, Inner Membrane: 332, 248
- Extracellular exchange: 324, 0
- Transport, Outer Membrane Porin: 270, 7
- Glycerophospholipid Metabolism: 246, 24
- Cofactor and Prosthetic Group Biosynthesis: 219, 179
- Alternate Carbon Metabolism: 195, 178
- Nucleotide Salvage Pathway: 139, 77
- Cell Envelope Biosynthesis: 134, 53
- Inorganic Ion Transport and Metabolism: 112, 82
- Lipopolysaccharide Biosynthesis / Recycling: 71, 56
- Oxidative Phosphorylation: 52, 99
- Transport, Outer Membrane: 46, 24
- Membrane Lipid Metabolism: 41, 15
- Arginine and Proline Metabolism: 40, 41
- Murein Recycling: 38, 29
- Unassigned: 26, 34
- Purine and Pyrimidine Biosynthesis: 25, 22
- Tyrosine, Tryptophan, and Phenylalanine Metabolism: 23, 24
- tRNA Charging: 22, 24
- Glycolysis/Gluconeogenesis: 22, 33
- Threonine and Lysine Metabolism: 19, 20
- Valine, Leucine, and Isoleucine Metabolism: 16, 15
- Methionine Metabolism: 15, 15
- Murein Biosynthesis: 15, 10
- Citric Acid Cycle: 14, 22
- Glycine and Serine Metabolism: 14, 15
- Nitrogen Metabolism: 13, 16
- Cysteine Metabolism: 13, 25
- Pentose Phosphate Pathway: 12, 15
- Pyruvate Metabolism: 10, 39
- Histidine Metabolism: 10, 9
- Methylglyoxal Metabolism: 9, 8
- Alanine and Aspartate Metabolism: 9, 12
- Folate Metabolism: 9, 10
- Anaplerotic Reactions: 8, 10
- Intracellular demand: 6, 0
- Glutamate Metabolism: 6, 11
- Biomass and maintenance functions: 4, 2
- Glyoxylate Metabolism: 4, 4

Biomass reaction E. coli biomass objective function (iJO1366) - WT - with 53.95 GAM estimate: 0.000223 10-Formyltetrahydrofolate [cytosol] + 0.000223 2-Demethylmenaquinol 8 [cytosol] + 2.5e-05 [2Fe-2S] iron-sulfur cluster [cytosol] + 0.000248 [4Fe-4S] iron-sulfur cluster [cytosol] + 0.000223 5-Methyltetrahydrofolate [cytosol] + 0.000279 Acetyl-CoA [cytosol] + 0.000223 Adenosylcobalamin [cytosol] + 0.499149 L-Alanine [cytosol] + 0.000223 S-Adenosyl-L-methionine [cytosol] + 0.28742 L-Arginine [cytosol] + 0.234232 L-Asparagine [cytosol] + 0.234232 L-Aspartate [cytosol] + 54.12 ATP [cytosol] + 0.000116 Bis-molybdopterin guanine dinucleotide [cytosol] + 2e-06 Biotin [cytosol] + 0.004952 Calcium [cytosol] + 0.000223 Chorismate [cytosol] + 0.004952 Chloride [cytosol] + 0.002944 Cardiolipin (tetrahexadecanoyl, n-C16:0) [periplasm] + 0.00229 Cardiolipin (tetrahexadec-9-enoyl, n-C16:1) [periplasm] + 0.00118 Cardiolipin (tetraoctadec-11-enoyl, n-C18:1) [periplasm] + 0.000168 Coenzyme A [cytosol] + 2.4e-05 Co2+ [cytosol] + 0.008151 Core oligosaccharide lipid A [extracellular space] + 0.129799 CTP [cytosol] + 0.000674 Copper [cytosol] + 0.088988 L-Cysteine [cytosol] + 0.024805 DATP [cytosol] + 0.025612 DCTP [cytosol] + 0.025612 DGTP [cytosol] + 0.024805 DTTP [cytosol] + 0.000223 Enterochelin [cytosol] + 0.000223 Flavin adenine dinucleotide oxidized [cytosol] + 0.006388 Fe2+ [cytosol] + 0.007428 Iron (Fe3+) [cytosol] + 0.255712 L-Glutamine [cytosol] + 0.255712 L-Glutamate [cytosol] + 0.595297 Glycine [cytosol] + 0.154187 Glycogen [cytosol] + 0.000223 Reduced glutathione [cytosol] + 0.209121 GTP [cytosol] + 48.7529 H2O [cytosol] + 0.000223 Heme O [cytosol] + 0.092056 L-Histidine [cytosol] + 0.282306 L-Isoleucine [cytosol] + 0.18569 Potassium [cytosol] + 0.437778 L-Leucine [cytosol] + 3e-06 Lipoate (protein bound) [cytosol] + 0.333448 L-Lysine [cytosol] + 3.1e-05 Malonyl CoA [cytosol] + 0.149336 L-Methionine [cytosol] + 0.008253 Magnesium [cytosol] + 0.000223 5,10-Methylenetetrahydrofolate [cytosol] + 0.000658 Manganese [cytosol] + 7e-06 Molybdate [cytosol] + 7e-06 Molybdopterin cytosine dinucleotide [cytosol] + 7e-06 Molybdopterin guanine dinucleotide [cytosol] + 0.000223 Menaquinol 8 [cytosol] + 0.001345 Two linked disacharide tripeptide murein units (uncrosslinked, middle of chain) [periplasm] + 0.000605 Two disacharide linked murein units, tripeptide crosslinked tetrapeptide (A2pm->D-ala) (middle of chain) [periplasm] + 0.005381 Two linked disacharide tetrapeptide murein units (uncrosslinked, middle of chain) [periplasm] + 0.005448 Two disacharide linked murein units, tetrapeptide corsslinked tetrapeptide (A2pm->D-ala) (middle of chain) [periplasm] + 0.000673 Three disacharide linked murein units (tetrapeptide crosslinked tetrapeptide (A2pm->D-ala) & tetrapeptide corsslinked tetrapeptide (A2pm->D-ala)) (middle of chain) [periplasm] + 0.001787 Nicotinamide adenine dinucleotide [cytosol] + 4.5e-05 Nicotinamide adenine dinucleotide - reduced [cytosol] + 0.000112 Nicotinamide adenine dinucleotide phosphate [cytosol] + 0.000335 Nicotinamide adenine dinucleotide phosphate - reduced [cytosol] + 0.012379 Ammonium [cytosol] + 0.000307 Nickel [cytosol] + 0.012366 Phosphatidylethanolamine (dihexadecanoyl, n-C16:0) [cytosol] + 0.031798 Phosphatidylethanolamine (dihexadecanoyl, n-C16:0) [periplasm] + 0.009618 Phosphatidylethanolamine (dihexadec-9enoyl, n-C16:1) [cytosol] + 0.024732 Phosphatidylethanolamine (dihexadec-9enoyl, n-C16:1) [periplasm] + 0.004957 Phosphatidylethanolamine (dioctadec-11-enoyl, n-C18:1) [cytosol] + 0.012747 Phosphatidylethanolamine (dioctadec-11-enoyl, n-C18:1) [periplasm] + 0.005707 Phosphatidylglycerol (dihexadecanoyl, n-C16:0) [cytosol] + 0.004892 Phosphatidylglycerol (dihexadecanoyl, n-C16:0) [periplasm] + 0.004439 Phosphatidylglycerol (dihexadec-9-enoyl, n-C16:1) [cytosol] + 0.003805 Phosphatidylglycerol (dihexadec-9-enoyl, n-C16:1) [periplasm] + 0.002288 Phosphatidylglycerol (dioctadec-11-enoyl, n-C18:1) [cytosol] + 0.001961 Phosphatidylglycerol (dioctadec-11-enoyl, n-C18:1) [periplasm] + 0.180021 L-Phenylalanine [cytosol] + 0.000223 Protoheme [cytosol] + 0.214798 L-Proline [cytosol] + 0.03327 Putrescine [cytosol] + 0.000223 Pyridoxal 5'-phosphate [cytosol] + 0.000223 Ubiquinol-8 [cytosol] + 0.000223 Riboflavin [cytosol] + 0.209684 L-Serine [cytosol] + 0.000223 Siroheme [cytosol] + 0.004126 Sulfate [cytosol] + 0.006744 Spermidine [cytosol] + 9.8e-05 Succinyl-CoA [cytosol] + 0.000223 5,6,7,8-Tetrahydrofolate [cytosol] + 0.000223 Thiamine diphosphate [cytosol] + 0.246506 L-Threonine [cytosol] + 0.055234 L-Tryptophan [cytosol] + 0.133993 L-Tyrosine [cytosol] + 5.5e-05 Undecaprenyl diphosphate [cytosol] + 0.140101 UTP [cytosol] + 0.411184 L-Valine [cytosol] + 0.000324 Zinc [cytosol] => 53.95 ADP [cytosol] + 53.95 H+ [cytosol] + 53.9459 Phosphate [cytosol] + 0.749831 Diphosphate [cytosol]

Biomass reaction E. coli biomass objective function (iJO1366) - core - with 53.95 GAM estimate: 0.000223 10-Formyltetrahydrofolate [cytosol] + 2.6e-05 [2Fe-2S] iron-sulfur cluster [cytosol] + 0.000223 2-Octaprenyl-6-hydroxyphenol [cytosol] + 0.00026 [4Fe-4S] iron-sulfur cluster [cytosol] + 0.513689 L-Alanine [cytosol] + 0.000223 S-Adenosyl-L-methionine [cytosol] + 0.295792 L-Arginine [cytosol] + 0.241055 L-Asparagine [cytosol] + 0.241055 L-Aspartate [cytosol] + 54.1248 ATP [cytosol] + 0.000122 Bis-molybdopterin guanine dinucleotide [cytosol] + 2e-06 Biotin [cytosol] + 0.005205 Calcium [cytosol] + 0.005205 Chloride [cytosol] + 0.000576 Coenzyme A [cytosol] + 2.5e-05 Co2+ [cytosol] + 0.133508 CTP [cytosol] + 0.000709 Copper [cytosol] + 0.09158 L-Cysteine [cytosol] + 0.026166 DATP [cytosol] + 0.027017 DCTP [cytosol] + 0.027017 DGTP [cytosol] + 0.026166 DTTP [cytosol] + 0.000223 Flavin adenine dinucleotide oxidized [cytosol] + 0.006715 Fe2+ [cytosol] + 0.007808 Iron (Fe3+) [cytosol] + 0.26316 L-Glutamine [cytosol] + 0.26316 L-Glutamate [cytosol] + 0.612638 Glycine [cytosol] + 0.215096 GTP [cytosol] + 48.6015 H2O [cytosol] + 0.094738 L-Histidine [cytosol] + 0.290529 L-Isoleucine [cytosol] + 0.195193 Potassium [cytosol] + 0.019456 KDO(2)-lipid IV(A) [extracellular space] + 0.450531 L-Leucine [cytosol] + 0.343161 L-Lysine [cytosol] + 0.153686 L-Methionine [cytosol] + 0.008675 Magnesium [cytosol] + 0.000223 5,10-Methylenetetrahydrofolate [cytosol] + 0.000691 Manganese [cytosol] + 7e-06 Molybdate [cytosol] + 0.013894 Two disacharide linked murein units, pentapeptide crosslinked tetrapeptide (A2pm->D-ala) (middle of chain) [periplasm] + 0.001831 Nicotinamide adenine dinucleotide [cytosol] + 0.000447 Nicotinamide adenine dinucleotide phosphate [cytosol] + 0.013013 Ammonium [cytosol] + 0.000323 Nickel [cytosol] + 0.017868 Phosphatidylethanolamine (dihexadecanoyl, n-C16:0) [cytosol] + 0.045946 Phosphatidylethanolamine (dihexadecanoyl, n-C16:0) [periplasm] + 0.054154 Phosphatidylethanolamine (dihexadec-9enoyl, n-C16:1) [cytosol] + 0.02106 Phosphatidylethanolamine (dihexadec-9enoyl, n-C16:1) [periplasm] + 0.185265 L-Phenylalanine [cytosol] + 0.000223 Protoheme [cytosol] + 0.221055 L-Proline [cytosol] + 0.000223 Pyridoxal 5'-phosphate [cytosol] + 0.000223 Riboflavin [cytosol] + 0.215792 L-Serine [cytosol] + 0.000223 Siroheme [cytosol] + 0.004338 Sulfate [cytosol] + 0.000223 5,6,7,8-Tetrahydrofolate [cytosol] + 0.000223 Thiamine diphosphate [cytosol] + 0.253687 L-Threonine [cytosol] + 0.056843 L-Tryptophan [cytosol] + 0.137896 L-Tyrosine [cytosol] + 5.5e-05 Undecaprenyl diphosphate [cytosol] + 0.144104 UTP [cytosol] + 0.423162 L-Valine [cytosol] + 0.000341 Zinc [cytosol] => 53.95 ADP [cytosol] + 53.95 H+ [cytosol] + 53.9457 Phosphate [cytosol] + 0.773903 Diphosphate [cytosol]